S-nitrosocysteine
Bos taurus, Comparative Toxicogenomics Database, MeSH C021315

S-nitrosocysteine results in decreased activity of protein:
- GRK2 (PMID 17482545)
